# BirA regulon

Organism: Thermoanaerobacter ethanolicus X514
Source: RegPrecise 3
Regulator type: Transcription factor
Regulation mode: repressor
Size: 1 genes in 1 operons
Method: comparative genomics reconstruction; positions are relative to the first gene's start codon

Regulated operons:
- bioY1. Site: TTGTTAAC-(15)-GTTGACAA at -86 (score 9). Genes: bioY1 (Teth514_2213): Substrate-specific component BioY of biotin ECF transporter.

Biological process: Biotin biosynthesis
Effector: Biotin
Regulator family: BirA
Regulator locus tag: Teth514_1058
Regulog: BirA - Thermoanaerobacterales
